MNXR132331: 3-hydroxybenzoyl-CoA reductase

Reaction: Reduced acceptor (MNXM1102420) + 3-hydroxybenzoyl-CoA (MNXM1307) + 2 ATP (MNXM3) + 2 H2O (WATER) = 2 ADP (MNXM40333) + 3-hydroxycyclohexa-1,5-diene-1-carbonyl-CoA (MNXM6811) + Acceptor (MNXM8975) + 2 phosphate (MNXM9)
Not balanced or not checked.
Compounds:
- Reduced acceptor (MNXM1102420; sabiorkM:3063)
- 3-hydroxybenzoyl-CoA (MNXM1307; chebi:57342), C28H36N7O18P3S, charge -4, SMILES CC(C)(COP(=O)([O-])OP(=O)([O-])OC[C@H]1O[C@@H](N2C=NC3=C2N=CN=C3N)[C@H](O)[C@@H]1OP(=O)([O-])[O-])[C@@H](O)C(=O)NCCC(=O)NCCSC(=O)C1=CC(O)=CC=C1
- ATP (MNXM3; chebi:30616), C10H12N5O13P3, charge -4, SMILES NC1=NC=NC2=C1N=CN2[C@@H]1O[C@H](COP(=O)([O-])OP(=O)([O-])OP(=O)([O-])[O-])[C@@H](O)[C@H]1O
- H2O (WATER; mnx:WATER), H2O, charge 0, SMILES [H]O[H]
- ADP (MNXM40333; chebi:456216), C10H12N5O10P2, charge -3, SMILES NC1=NC=NC2=C1N=CN2[C@@H]1O[C@H](COP(=O)([O-])OP(=O)([O-])[O-])[C@@H](O)[C@H]1O
- 3-hydroxycyclohexa-1,5-diene-1-carbonyl-CoA (MNXM6811; chebi:58801), C28H38N7O18P3S, charge -4, SMILES CC(C)(COP(=O)([O-])OP(=O)([O-])OC[C@H]1O[C@@H](N2C=NC3=C2N=CN=C3N)[C@H](O)[C@@H]1OP(=O)([O-])[O-])[C@@H](O)C(=O)NCCC(=O)NCCSC(=O)C1=CC(O)CC=C1
- Acceptor (MNXM8975; keggC:C00028)
- phosphate (MNXM9; chebi:43474), HO4P, charge -2, SMILES [H]OP(=O)([O-])[O-]
EC numbers: 1.3.99.n1 (3-hydroxybenzoyl-CoA reductase)

The same reaction in each source database:
- SABIO-RK 13785: 2 ATP + 2 H2O + Reduced acceptor + 3-Hydroxybenzoyl-CoA = 2 ADP + 2 Phosphate + Acceptor + 3-Hydroxycyclohexa-1,5-diene-1-carbonyl-CoA
